Organism: Shewanella oneidensis (strain ATCC 700550 / JCM 31522 / CIP 106686 / LMG 19005 / NCIMB 14063 / MR-1)

Sub-pathway: (R)-pantoate from 3-methyl-2-oxobutanoate
Step 1 of 2: 3-methyl-2-oxobutanoate hydroxymethyltransferase, gene panB (SO_0870), UniProt Q8EIG9, EC 2.1.2.11
  (6R)-5,10-methylene-5,6,7,8-tetrahydrofolate + 3-methyl-2-oxobutanoate + H2O = 2-dehydropantoate + (6S)-5,6,7,8-tetrahydrofolate [RHEA:11824]
  Cofactors: Mg(2+)
  Location: Cytoplasm
  Evidence for the pathway: by sequence model

Sub-pathway: (R)-pantothenate from (R)-pantoate and beta-alanine
Step 1 of 1: Pantothenate synthetase, gene panC (SO_0869), UniProt Q8EIH0, EC 6.3.2.1
  (R)-pantoate + beta-alanine + ATP = (R)-pantothenate + AMP + diphosphate + H(+) [RHEA:10912]
  Location: Cytoplasm
  Function: Catalyzes the condensation of pantoate with beta-alanine in an ATP-dependent reaction via a pantoyl-adenylate intermediate.
  Evidence for the pathway: by sequence model

Pathway: (R)-pantothenate biosynthesis (cofactor biosynthesis) in Shewanella oneidensis (strain ATCC 700550 / JCM 31522 / CIP 106686 / LMG 19005 / NCIMB 14063 / MR-1).
